Reaction: NADH + pentanoate = Pentanal + NAD(+) + H2O
Not balanced or not checked.
Compounds:
- NADH (MNXM10; chebi:57945), C21H27N7O14P2, charge -2, SMILES NC(=O)C1=CN([C@@H]2O[C@H](COP(=O)([O-])OP(=O)([O-])OC[C@H]3O[C@@H](N4C=NC5=C4N=CN=C5N)[C@H](O)[C@@H]3O)[C@@H](O)[C@H]2O)C=CC1
- pentanoate (MNXM3382; chebi:31011), C5H9O2, charge -1, SMILES CCCCC(=O)[O-]
- Pentanal (MNXM730614; biggM:ptal)
- NAD(+) (MNXM8; chebi:57540), C21H26N7O14P2, charge -1, SMILES NC(=O)C1=CC=C[N+]([C@@H]2O[C@H](COP(=O)([O-])OP(=O)([O-])OC[C@H]3O[C@@H](N4C=NC5=C4N=CN=C5N)[C@H](O)[C@@H]3O)[C@@H](O)[C@H]2O)=C1
- H2O (WATER; mnx:WATER), H2O, charge 0, SMILES [H]O[H]

The same reaction in each source database:
- BiGG: 2 H+ + Nicotinamide adenine dinucleotide - reduced + Pentanoate = H2O H2O + Nicotinamide adenine dinucleotide + Pentanal

Names: Aldehyde dehydrogenase pentanal NAD; aminobutyraldehyde dehydrogenase; succinate-semialdehyde dehydrogenase (NAD(+)); aldehyde dehydrogenase (NAD(+))
EC numbers: 1.2.1.19 (aminobutyraldehyde dehydrogenase); 1.2.1.24 (succinate-semialdehyde dehydrogenase (NAD(+))); 1.2.1.3 (aldehyde dehydrogenase (NAD(+)))
Source identifiers: BiGG ALDD5
MetaNetX MNXR152953
